Organism: Homo sapiens
General function: Involved in urea transmembrane transporter activity
Domains: UT (PF03253)

Associated metabolites
Urea

Gene Ontology
Component: cell part; membrane part; integral to membrane; intrinsic to membrane
Function: transporter activity; substrate-specific transmembrane transporter activity; transmembrane transporter activity; amide transmembrane transporter activity; urea transmembrane transporter activity
Process: urea transport; amide transport; transport; establishment of localization

References
PMID 11841450

Protein: Urea transporter JK glycoprotein (gene JK, UniProt Q8WXW8, HMDBP10870)